Organism: Homo sapiens

Complexes listed under this subunit:
- [this subunit] x8 [PDB; PDB:5lxn, PDB:5lxo, PDB:9opf]

Subunit: TACC3